6,8-Dimethyl-6,7,8,9-tetradehydroergoline (cpd31112) in ModelSEED biochemistry

formula C16H17N2, charge 1, mass 237.1392; SMILES CC1=C[C@@H]2c3cccc4[nH]cc(c34)C[C@H]2[N+](C)=C1; InChIKey CATKRDCRCIXECQ-UKRRQHHQSA-N

Synonyms: (2R,7R)-4,6-dimethyl-6,11-diazatetracyclo[7.6.1.02,7.012,16]hexadeca-1(16),3,5,9,12,14-hexaen-6-ium; 6,7-didehydroagroclavine; 6,8-dimethyl-6,7,8,9-tetradehydroergolin-6-ium; didehydroagroclavine

KEGG C20457; MetaCyc CPD-14460; ChEBI 65036

Formed in:
- Chanoclavine-I aldehyde => H2O + 6,8-Dimethyl-6,7,8,9-tetradehydroergoline (rxn45161)
Consumed in:
- NADPH + H+ + 6,8-Dimethyl-6,7,8,9-tetradehydroergoline => NADP + Agroclavine (rxn40088, EC 1.5.1.46)